Regulator: SALL4 (spalt like transcription factor 4)
Species: Homo sapiens
Database: CollecTRI2
Regulator class: DNA-binding transcription factor
Content: signed links from curated resources and from text mining of abstracts (ExTRI2); counts in brackets are statements of an increase or a decrease

Activated targets (50):
- ABCA3 (ATP binding cassette subfamily A member 3): ExTRI2, HTRI, TRRUST, SIGNOR, NTNU Curated, DoRothEA_A (6 up, 0 down); PMID 21526180, 23432194
- ABCB1 (ATP binding cassette subfamily B member 1): ExTRI2 (2 up, 0 down); PMID 26407074
- ABCG2 (ATP binding cassette subfamily G member 2 (JR blood group)): ExTRI2, SIGNOR, NTNU Curated (2 up, 0 down); PMID 21526180
- ATM (ATM serine/threonine kinase): ExTRI2; PMID 30907073
- BMI1 (BMI1 proto-oncogene, polycomb ring finger): ExTRI2, GEREDB, NTNU Curated (7 up, 1 down); PMID 17557835, 24276240, 33884195, 25246269
- BMP4 (bone morphogenetic protein 4): ExTRI2; PMID 27661448, 18781635
- CCND1 (cyclin D1): ExTRI2 (4 up, 0 down); PMID 37660281, 26935744, 31336010, 33490190
- CD44 (CD44 molecule (IN blood group)): ExTRI2 (6 up, 0 down); PMID 27819668, 29691367, 29356399, 24012616
- CDH2 (cadherin 2): ExTRI2 (5 up, 1 down); PMID 26407074, 24276240, 35692499
- CDK4 (cyclin dependent kinase 4): ExTRI2; PMID 26935744
- CECR2 (CECR2 histone acetyl-lysine reader): ExTRI2, SIGNOR (3 up, 0 down); PMID 33144328
- CHEK2 (checkpoint kinase 2): ExTRI2; PMID 30907073
- CTNNB1 (catenin beta 1): ExTRI2 (6 up, 0 down); PMID 31336010, 27983924, 36362083
- DANCR (differentiation antagonizing non-protein coding RNA): ExTRI2 (2 up, 0 down); PMID 29416741
- DNMT3A (DNA methyltransferase 3 alpha): ExTRI2 (2 up, 0 down); PMID 32240499
- EPCAM (epithelial cell adhesion molecule): ExTRI2, NTNU Curated (3 up, 0 down); PMID 23175232, 24012616
- FN1 (fibronectin 1): ExTRI2; PMID 36362083
- GLI1 (GLI family zinc finger 1): ExTRI2 (2 up, 0 down); PMID 26617716
- GLI3 (GLI family zinc finger 3): ExTRI2 (2 up, 0 down); PMID 25848055, 32156750
- HK1 (hexokinase 1): ExTRI2; PMID 32489324
- HK2 (hexokinase 2): ExTRI2 (2 up, 0 down); PMID 32489324, 37301463
- HOXA9 (homeobox A9): ExTRI2, TRRUST, SIGNOR, NTNU Curated, Pavlidis2021 (9 up, 0 down); PMID 24051379, 22934838, 28974232, 25977939
- KHDRBS3 (KH RNA binding domain containing, signal transduction associated 3): ExTRI2; PMID 29356399
- KIT (KIT proto-oncogene, receptor tyrosine kinase): ExTRI2, NTNU Curated (2 up, 0 down); PMID 22385656
- KLF4 (KLF transcription factor 4): ExTRI2; PMID 19060217
- KRT19 (keratin 19): ExTRI2, NTNU Curated (4 up, 0 down); PMID 23175232, 32742454, 24012616
- LIN28B (lin-28 RNA binding posttranscriptional regulator B): ExTRI2; PMID 24276240
- MMP2 (matrix metallopeptidase 2): ExTRI2; PMID 31799662
- MMP9 (matrix metallopeptidase 9): ExTRI2; PMID 31799662
- MYC (MYC proto-oncogene, bHLH transcription factor): ExTRI2 (4 up, 0 down); PMID 26407074, 28639477, 24336327
- NANOG (Nanog homeobox): ExTRI2, SIGNOR (4 up, 0 down); PMID 16840789, 19060217, 31864704
- NODAL (nodal growth differentiation factor): ExTRI2; PMID 18781635
- POU5F1 (POU class 5 homeobox 1): ExTRI2, TRRUST, NTNU Curated, Pavlidis2021 (10 up, 1 down); PMID 20505821, 19060217, 16980957, 23012367, 31816404, 30603774, 31864704
- PROM1 (prominin 1): ExTRI2; PMID 28724268
- ROBO2 (roundabout guidance receptor 2): ExTRI2 (2 up, 0 down); PMID 37660281
- RUNX1 (RUNX family transcription factor 1): Pavlidis2021; PMID 22934838
- SLC2A1 (solute carrier family 2 member 1): ExTRI2 (2 up, 0 down); PMID 28759035
- SOX17 (SRY-box transcription factor 17): ExTRI2, Pavlidis2021; PMID 25851587, 18804426
- SOX2 (SRY-box transcription factor 2): ExTRI2, Pavlidis2021 (2 up, 0 down); PMID 25851587, 19060217, 23012367
- TGFB1 (transforming growth factor beta 1): ExTRI2 (3 up, 0 down); PMID 30349378, 34680590
- THY1 (Thy-1 cell surface antigen): ExTRI2; PMID 31260717
- TP53 (tumor protein p53): ExTRI2; PMID 30907073
- TWIST1 (twist family bHLH transcription factor 1): ExTRI2 (3 up, 0 down); PMID 24276240, 35692499
- USP21 (ubiquitin specific peptidase 21): ExTRI2; PMID 36285444
- VEGFA (vascular endothelial growth factor A): ExTRI2; PMID 37525212, 32116289, 32513235
- VIM (vimentin): ExTRI2 (4 up, 0 down); PMID 32835442, 35692499, 36362083
- VSX2 (visual system homeobox 2): ExTRI2; PMID 32156750
- WNT3A (Wnt family member 3A): ExTRI2; PMID 27983924
- ZBTB16 (zinc finger and BTB domain containing 16): ExTRI2; PMID 32156750
- ZEB1 (zinc finger E-box binding homeobox 1): ExTRI2, TRRUST, SIGNOR, DoRothEA_A (5 up, 0 down); PMID 23954296

Repressed targets (15):
- BAX (BCL2 associated X, apoptosis regulator): ExTRI2 (0 up, 2 down); PMID 27323021
- BCL2 (BCL2 apoptosis regulator): ExTRI2 (2 up, 2 down); PMID 30907073, 36362083, 27323021, 27132514, 35216168
- MIR200C (microRNA 200c): ExTRI2; PMID 29593314
- SALL1 (spalt like transcription factor 1): ExTRI2, SIGNOR, GEREDB (0 up, 11 down); PMID 19440552, 20505821, 2727530, 22385656
- HOXB1 (homeobox B1): ExTRI2; PMID 25263278
- LTA (lymphotoxin alpha): CytReg (0 up, 2 down); PMID 18487508
- DUSP4 (dual specificity phosphatase 4): ExTRI2; PMID 28867346
- CDH1 (cadherin 1): ExTRI2, TRRUST, SIGNOR (1 up, 13 down); PMID 23954296, 36362083, 26407074, 24276240, 35692499
- TNF (tumor necrosis factor): CytReg (1 up, 1 down); PMID 18487508
- HOXA1 (homeobox A1): ExTRI2; PMID 25263278
- CDX2 (caudal type homeobox 2): ExTRI2 (0 up, 3 down); PMID 19350679, 16980957
- SALL3 (spalt like transcription factor 3): ExTRI2, GEREDB (0 up, 2 down); PMID 20505821
- PTEN (phosphatase and tensin homolog): ExTRI2, TRRUST, SIGNOR, NTNU Curated, Pavlidis2021 (2 up, 17 down); PMID 19440552, 23287862, 22934838, 2727530, 28887597, 36362083, 29976840, 25977939 and 3 more
- FOXL1 (forkhead box L1): ExTRI2; PMID 28867346
- NOTCH2 (notch receptor 2): ExTRI2; PMID 29241074

Targets with no sign in the literature, given a positive sign by the database's default rules (23):
- VENTX (VENT homeobox): ExTRI2; PMID 30431698
- KDM6A (lysine demethylase 6A): ExTRI2; PMID 28031467
- CCNB1 (cyclin B1): ExTRI2; PMID 38014633
- CD274 (CD274 molecule): ExTRI2; PMID 29593314
- SOX7 (SRY-box transcription factor 7): ExTRI2; PMID 18804426
- QSOX1 (quiescin sulfhydryl oxidase 1): ExTRI2; PMID 23269686
- YY1 (YY1 transcription factor): ExTRI2; PMID 36285444
- ZCCHC12 (zinc finger CCHC-type containing 12): ExTRI2; PMID 30431698
- KDM5B (lysine demethylase 5B): ExTRI2; PMID 28031467
- PLXNA2 (plexin A2): ExTRI2; PMID 23269686
- KDM6B (lysine demethylase 6B): ExTRI2; PMID 28031467
- SHH (sonic hedgehog signaling molecule): ExTRI2; PMID 25848055
- GATA4 (GATA binding protein 4): ExTRI2; PMID 18804426
- DIDO1 (death inducer-obliterator 1): ExTRI2; PMID 30431698
- FGF8 (fibroblast growth factor 8): ExTRI2; PMID 25848055
- GATA6 (GATA binding protein 6): ExTRI2; PMID 18804426
- AKT1 (AKT serine/threonine kinase 1): ExTRI2; PMID 32513235
- SALL4 (spalt like transcription factor 4): TRRUST, NTNU Curated; PMID 20505821, 22128185
- KLF2 (KLF transcription factor 2): ExTRI2; PMID 25246269
- EZH2 (enhancer of zeste 2 polycomb repressive complex 2 subunit): ExTRI2; PMID 25246269, 36877334
- ARID5B (AT-rich interaction domain 5B): ExTRI2; PMID 25246269
- PCNA (proliferating cell nuclear antigen): ExTRI2; PMID 38014633
- CDK1 (cyclin dependent kinase 1): ExTRI2; PMID 38014633
